Zinc Compounds
organism not stated, Comparative Toxicogenomics Database, MeSH D017967

Effects on cell and tissue processes:
- Zinc Compounds results in decreased xenobiotic transport (PMID 16556082)
- [Zinc Compounds results in decreased xenobiotic transport] which results in decreased uptake of Quinolones (PMID 16556082)
